# Metabolic pathways (part 7 of 40)
KEGG reference pathway map01100

Lysine biosynthesis, AAA pathway, 2-oxoglutarate => 2-aminoadipate => lysine (module M00030):
Step 8: alpha-Aminoadipoyl-S-acyl enzyme <=> L-2-Aminoadipate 6-semialdehyde. Reaction R04390: alpha-Aminoadipoyl-S-acyl enzyme + NADPH + H+ <=> L-2-Aminoadipate 6-semialdehyde + Holo-Lys2 + NADP+ [EC 1.2.1.95]. Catalysed by L-2-aminoadipate reductase (LYS2, K00143).
Step 9: L-2-Aminoadipate 6-semialdehyde <=> N6-(L-1,3-Dicarboxypropyl)-L-lysine. Reaction R02315: N6-(L-1,3-Dicarboxypropyl)-L-lysine + NADP+ + H2O <=> L-Glutamate + L-2-Aminoadipate 6-semialdehyde + NADPH + H+ [EC 1.5.1.10]. Catalysed by saccharopine dehydrogenase (NADP+, L-glutamate forming) (LYS9, K00293); spermidine synthase / saccharopine dehydrogenase (NADP+, L-glutamate-forming) (SPE3-LYS9, K24034).
Step 10: N6-(L-1,3-Dicarboxypropyl)-L-lysine <=> L-Lysine. Reaction R00715: N6-(L-1,3-Dicarboxypropyl)-L-lysine + NAD+ + H2O <=> L-Lysine + 2-Oxoglutarate + NADH + H+ [EC 1.5.1.7]. Catalysed by saccharopine dehydrogenase (NAD+, L-lysine forming) (LYS1, K00290).

KDO2-lipid A biosynthesis, Raetz pathway, LpxL-LpxM type (module M00060):
Step 1: UDP-N-acetyl-alpha-D-glucosamine <=> UDP-3-O-(3-hydroxytetradecanoyl)-N-acetylglucosamine. Reaction R04567: (3R)-3-Hydroxytetradecanoyl-[acyl-carrier protein] + UDP-N-acetyl-alpha-D-glucosamine <=> Acyl-carrier protein + UDP-3-O-(3-hydroxytetradecanoyl)-N-acetylglucosamine [EC 2.3.1.129]. Catalysed by UDP-N-acetylglucosamine acyltransferase (lpxA, K00677).
Step 2: UDP-3-O-(3-hydroxytetradecanoyl)-N-acetylglucosamine <=> UDP-3-O-(3-hydroxytetradecanoyl)-D-glucosamine. Reaction R04587: UDP-3-O-(3-hydroxytetradecanoyl)-N-acetylglucosamine + H2O <=> UDP-3-O-(3-hydroxytetradecanoyl)-D-glucosamine + Acetate [EC 3.5.1.108]. Catalysed by UDP-3-O-[3-hydroxymyristoyl] N-acetylglucosamine deacetylase (lpxC, K02535); UDP-3-O-[3-hydroxymyristoyl] N-acetylglucosamine deacetylase / 3-hydroxyacyl-[acyl-carrier-protein] dehydratase (lpxC-fabZ, K16363).
Step 3: UDP-3-O-(3-hydroxytetradecanoyl)-D-glucosamine <=> UDP-2,3-bis(3-hydroxytetradecanoyl)glucosamine. Reaction R04550: UDP-3-O-(3-hydroxytetradecanoyl)-D-glucosamine + (3R)-3-Hydroxytetradecanoyl-[acyl-carrier protein] <=> UDP-2,3-bis(3-hydroxytetradecanoyl)glucosamine + Acyl-carrier protein [EC 2.3.1.191]. Catalysed by UDP-3-O-[3-hydroxymyristoyl] glucosamine N-acyltransferase (lpxD, K02536).
Step 4: UDP-2,3-bis(3-hydroxytetradecanoyl)glucosamine <=> Lipid X. Reaction R04549: UDP-2,3-bis(3-hydroxytetradecanoyl)glucosamine + H2O <=> UMP + Lipid X [EC 3.6.1.54]. Catalysed by UDP-2,3-diacylglucosamine hydrolase (lpxH, K03269); UDP-2,3-diacylglucosamine hydrolase (lpxI, K09949).
Step 5: UDP-2,3-bis(3-hydroxytetradecanoyl)glucosamine + Lipid X <=> Lipid A disaccharide. Reaction R04606: UDP-2,3-bis(3-hydroxytetradecanoyl)glucosamine + Lipid X <=> UDP + Lipid A disaccharide [EC 2.4.1.182]. Catalysed by lipid-A-disaccharide synthase (lpxB, K00748).
Step 6: Lipid A disaccharide <=> 2,3,2'3'-Tetrakis(3-hydroxytetradecanoyl)-D-glucosaminyl-1,6-beta-D-glucosamine 1,4'-bisphosphate. Reaction R04657: ATP + Lipid A disaccharide <=> ADP + 2,3,2'3'-Tetrakis(3-hydroxytetradecanoyl)-D-glucosaminyl-1,6-beta-D-glucosamine 1,4'-bisphosphate [EC 2.7.1.130]. Catalysed by tetraacyldisaccharide 4'-kinase (lpxK, K00912).
Step 7: 2,3,2'3'-Tetrakis(3-hydroxytetradecanoyl)-D-glucosaminyl-1,6-beta-D-glucosamine 1,4'-bisphosphate <=> 3-Deoxy-D-manno-octulosonyl-lipid IV(A). Reaction R04658: 2,3,2'3'-Tetrakis(3-hydroxytetradecanoyl)-D-glucosaminyl-1,6-beta-D-glucosamine 1,4'-bisphosphate + CMP-3-deoxy-D-manno-octulosonate <=> 3-Deoxy-D-manno-octulosonyl-lipid IV(A) + CMP [EC 2.4.99.12]. Catalysed by 3-deoxy-D-manno-octulosonic-acid transferase (kdtA, waaA, K02527).
Step 8: 3-Deoxy-D-manno-octulosonyl-lipid IV(A) <=> KDO2-lipid IVA. Reaction R05074: 3-Deoxy-D-manno-octulosonyl-lipid IV(A) + CMP-3-deoxy-D-manno-octulosonate <=> KDO2-lipid IVA + CMP [EC 2.4.99.13]. Catalysed by 3-deoxy-D-manno-octulosonic-acid transferase (kdtA, waaA, K02527).
Step 9: KDO2-lipid IVA <=> Lauroyl-KDO2-lipid IV(A). Reaction R05146: Dodecanoyl-[acyl-carrier protein] + KDO2-lipid IVA <=> Lauroyl-KDO2-lipid IV(A) + Acyl-carrier protein [EC 2.3.1.241]. Catalysed by Kdo2-lipid IVA lauroyltransferase/acyltransferase (lpxL, htrB, K02517).
Step 10: Lauroyl-KDO2-lipid IV(A) <=> KDO2-lipid A. Reaction R05075: Tetradecanoyl-[acp] + Lauroyl-KDO2-lipid IV(A) <=> KDO2-lipid A + Acyl-carrier protein [EC 2.3.1.243]. Catalysed by lauroyl-Kdo2-lipid IVA myristoyltransferase (lpxM, msbB, K02560).

Pentose phosphate pathway (Pentose phosphate cycle) (module M00004):
Step 1: beta-D-Glucose 6-phosphate <=> D-Glucono-1,5-lactone 6-phosphate. Reaction R02736: beta-D-Glucose 6-phosphate + NADP+ <=> D-Glucono-1,5-lactone 6-phosphate + NADPH + H+ [EC 1.1.1.363, 1.1.1.49]. Catalysed by glucose-6-phosphate 1-dehydrogenase (G6PD, zwf, K00036); hexose-6-phosphate dehydrogenase (H6PD, K13937). Alternatively: Reaction R10907: beta-D-Glucose 6-phosphate + NAD+ <=> D-Glucono-1,5-lactone 6-phosphate + NADH + H+ [EC 1.1.1.363, 1.1.1.388]. Catalysed by glucose-6-phosphate 1-dehydrogenase (G6PD, zwf, K00036); NAD+ dependent glucose-6-phosphate dehydrogenase (azf, K19243).
Step 2: D-Glucono-1,5-lactone 6-phosphate <=> 6-Phospho-D-gluconate. Reaction R02035: D-Glucono-1,5-lactone 6-phosphate + H2O <=> 6-Phospho-D-gluconate [EC 3.1.1.31]. Catalysed by 6-phosphogluconolactonase (PGLS, pgl, K01057); 6-phosphogluconolactonase (pgl, K07404); hexose-6-phosphate dehydrogenase (H6PD, K13937).
Step 3: 6-Phospho-D-gluconate <=> D-Ribulose 5-phosphate. Reaction R01528: 6-Phospho-D-gluconate + NADP+ <=> D-Ribulose 5-phosphate + CO2 + NADPH + H+ [EC 1.1.1.351, 1.1.1.44]. Catalysed by 6-phosphogluconate dehydrogenase (PGD, gnd, K00033). Alternatively: Reaction R10221: 6-Phospho-D-gluconate + NAD+ <=> D-Ribulose 5-phosphate + CO2 + NADH + H+ [EC 1.1.1.343, 1.1.1.351]. Catalysed by 6-phosphogluconate dehydrogenase (PGD, gnd, K00033).
Step 4: D-Ribulose 5-phosphate <=> D-Xylulose 5-phosphate. Reaction R01529 (rpe), as in step 13 of module M00165.
Step 5: From the product of step 3: D-Ribulose 5-phosphate <=> D-Ribose 5-phosphate. Reaction R01056 (rpiA, rpiB), as in step 12 of module M00165.
Step 6: D-Ribose 5-phosphate + D-Xylulose 5-phosphate <=> Sedoheptulose 7-phosphate + D-Glyceraldehyde 3-phosphate. Reaction R01641 (tktA), as in step 11 of module M00165.
Step 7: Sedoheptulose 7-phosphate + D-Glyceraldehyde 3-phosphate <=> D-Erythrose 4-phosphate + D-Fructose 6-phosphate. Reaction R08575 (TALDO1, tal-pgi), as in step 9 of module M00165.
Step 8: D-Erythrose 4-phosphate + D-Xylulose 5-phosphate <=> D-Fructose 6-phosphate + D-Glyceraldehyde 3-phosphate. Reaction R01067 (tktA), as in step 7 of module M00165.
Step 9: D-Fructose 6-phosphate <=> alpha-D-Glucose 6-phosphate. Reaction R13199 (GPI, pgi1, tal-pgi, pgi-pmi), as in step 2 of module M00001.
Step 10: Reaction R02739: alpha-D-Glucose 6-phosphate <=> beta-D-Glucose 6-phosphate [EC 5.1.3.15, 5.3.1.9]. Catalysed by glucose-6-phosphate 1-epimerase (K01792); glucose-6-phosphate isomerase (GPI, pgi, K01810); glucose-6-phosphate isomerase, archaeal (pgi1, K06859); transaldolase / glucose-6-phosphate isomerase (tal-pgi, K13810); glucose/mannose-6-phosphate isomerase (pgi-pmi, K15916).

Heme biosynthesis, plants and bacteria, glutamate => heme (module M00121):
Step 1: L-Glutamate <=> L-Glutamyl-tRNA(Glu). Reaction R05578: tRNA(Glu) + L-Glutamate + ATP <=> L-Glutamyl-tRNA(Glu) + Diphosphate + AMP [EC 6.1.1.17, 6.1.1.24]. Catalysed by glutamyl-tRNA synthetase (EARS, gltX, K01885); nondiscriminating glutamyl-tRNA synthetase (gltX, K09698); bifunctional glutamyl/prolyl-tRNA synthetase (EPRS, K14163).
Step 2: L-Glutamyl-tRNA(Glu) <=> (S)-4-Amino-5-oxopentanoate. Reaction R04109: L-Glutamyl-tRNA(Glu) + NADPH + H+ <=> (S)-4-Amino-5-oxopentanoate + tRNA(Glu) + NADP+ [EC 1.2.1.70]. Catalysed by glutamyl-tRNA reductase (hemA, K02492).
Step 3: (S)-4-Amino-5-oxopentanoate <=> 5-Aminolevulinate. Reaction R02272: 5-Aminolevulinate <=> (S)-4-Amino-5-oxopentanoate [EC 5.4.3.8]. Catalysed by glutamate-1-semialdehyde 2,1-aminomutase (hemL, K01845).
Step 4: 5-Aminolevulinate <=> Porphobilinogen. Reaction R00036: 2 5-Aminolevulinate <=> Porphobilinogen + 2 H2O [EC 4.2.1.24]. Catalysed by porphobilinogen synthase (hemB, ALAD, K01698).
Step 5: Porphobilinogen <=> Hydroxymethylbilane. Reaction R00084: 4 Porphobilinogen + H2O <=> Hydroxymethylbilane + 4 Ammonia [EC 2.5.1.61]. Catalysed by hydroxymethylbilane synthase (hemC, HMBS, K01749).
Step 6: Hydroxymethylbilane <=> Uroporphyrinogen III. Reaction R03165: Hydroxymethylbilane <=> Uroporphyrinogen III + H2O [EC 4.2.1.75]. Catalysed by uroporphyrinogen-III synthase (hemD, UROS, K01719); uroporphyrinogen III methyltransferase / synthase (cobA-hemD, K13542); uroporphyrinogen III methyltransferase / synthase (hemDX, K13543).
Step 7: Uroporphyrinogen III <=> Coproporphyrinogen III. Reaction R03197: Uroporphyrinogen III <=> Coproporphyrinogen III + 4 CO2 [EC 4.1.1.37]. Catalysed by uroporphyrinogen decarboxylase (hemE, UROD, K01599).
Step 8: Coproporphyrinogen III <=> Protoporphyrinogen IX. Reaction R03220: Coproporphyrinogen III + Oxygen <=> Protoporphyrinogen IX + 2 CO2 + 2 H2O [EC 1.3.3.3]. Catalysed by coproporphyrinogen III oxidase (CPOX, hemF, K00228). Alternatively: Reaction R06895: Coproporphyrinogen III + 2 S-Adenosyl-L-methionine <=> Protoporphyrinogen IX + 2 CO2 + 2 L-Methionine + 2 5'-Deoxyadenosine [EC 1.3.98.3]. Catalysed by oxygen-independent coproporphyrinogen III oxidase (hemN, hemZ, K02495).
Step 9: Protoporphyrinogen IX <=> Protoporphyrin. Reaction R03222: Protoporphyrinogen IX + 3 Oxygen <=> Protoporphyrin + 3 Hydrogen peroxide [EC 1.3.3.4]. Catalysed by protoporphyrinogen/coproporphyrinogen III oxidase (PPOX, hemY, K00231). Alternatively: Reaction R09489: Protoporphyrinogen IX + 3 Quinone <=> Protoporphyrin + 3 Hydroquinone [EC 1.3.5.3]. Catalysed by menaquinone-dependent protoporphyrinogen oxidase (hemG, K00230). Alternatively: Reaction R12605: Protoporphyrinogen IX + 3 Acceptor <=> Protoporphyrin + 3 Reduced acceptor [EC 1.3.99.-]. Catalysed by protoporphyrinogen IX oxidase (hemJ, K08973).
Step 10: Protoporphyrin <=> Heme. Reaction R00310: Protoporphyrin + Fe2+ <=> Heme + 2 H+ [EC 4.98.1.1]. Catalysed by protoporphyrin/coproporphyrin ferrochelatase (hemH, FECH, K01772).

Tetracycline/oxytetracycline biosynthesis, pretetramide => tetracycline/oxytetracycline (module M00780):
Step 1: Pretetramid <=> 6-Methylpretetramide. Reaction R09189: S-Adenosyl-L-methionine + Pretetramid <=> S-Adenosyl-L-homocysteine + 6-Methylpretetramide [EC 2.1.1.-]. Catalysed by C-methyltransferase (oxyF, K14251).
Step 2: 6-Methylpretetramide <=> 4-Hydroxy-6-methylpretetramide. Reaction R05463: 6-Methylpretetramide + NADPH + Oxygen + H+ <=> 4-Hydroxy-6-methylpretetramide + NADP+ + H2O [EC 1.14.13.232]. Catalysed by 6-methylpretetramide 4-monooxygenase (oxyE, K14253).
Step 3: 4-Hydroxy-6-methylpretetramide <=> 4-Keto-anhydrotetracycline. Reaction R05462: 4-Hydroxy-6-methylpretetramide + NADPH + Oxygen + H+ <=> 4-Keto-anhydrotetracycline + NADP+ + H2O [EC 1.14.13.233]. Catalysed by 6-methylpretetramide 4-monooxygenase / 4-hydroxy-6-methylpretetramide 12a-monooxygenase (oxyL, K14252).
- Alternative to steps 2-3: 6-Methylpretetramide <=> 4-Keto-anhydrotetracycline. Reaction R09190: 6-Methylpretetramide + 2 NADPH + 2 H+ + 2 Oxygen <=> 4-Keto-anhydrotetracycline + 2 NADP+ + 2 H2O [EC 1.14.13.232, 1.14.13.233]. Catalysed by 6-methylpretetramide 4-monooxygenase / 4-hydroxy-6-methylpretetramide 12a-monooxygenase (oxyL, K14252).
Step 4: Reaction R09197: 4-Keto-anhydrotetracycline <=> 4-Amino-anhydrotetracycline. Catalysed by aminotransferase (oxyQ, K14254).
Step 5: 4-Amino-anhydrotetracycline <=> Anhydrotetracycline. Reaction R09191: 4-Amino-anhydrotetracycline + 2 S-Adenosyl-L-methionine <=> Anhydrotetracycline + 2 S-Adenosyl-L-homocysteine [EC 2.1.1.335]. Catalysed by 4-amino-anhydrotetracycline N4-methyltransferase (oxyT, ctcO, K14255).
Step 6: Anhydrotetracycline <=> 5a,11a-Dehydrotetracycline. Reaction R04060: Anhydrotetracycline + Oxygen + NADPH + H+ <=> 5a,11a-Dehydrotetracycline + NADP+ + H2O [EC 1.14.13.38]. Catalysed by anhydrotetracycline 6-monooxygenase / 5a,11a-dehydrotetracycline 5-monooxygenase (oxyS, cts8, K14256).
Step 7: 5a,11a-Dehydrotetracycline <=> Tetracycline. Reaction R05459: Tetracycline + Coenzyme F420 <=> 5a,11a-Dehydrotetracycline + Reduced coenzyme F420 [EC 1.3.98.4]. Catalysed by 5a,11a-dehydrotetracycline reductase (oxyR, ctcR, K21301).
Step 8: From the product of step 6: 5a,11a-Dehydrotetracycline <=> 5a,11a-Dehydrooxytetracycline. Reaction R09198: 5a,11a-Dehydrotetracycline + NADPH + H+ + Oxygen <=> 5a,11a-Dehydrooxytetracycline + NADP+ + H2O [EC 1.14.13.234]. Catalysed by anhydrotetracycline 6-monooxygenase / 5a,11a-dehydrotetracycline 5-monooxygenase (oxyS, cts8, K14256).
Step 9: 5a,11a-Dehydrooxytetracycline <=> Oxytetracycline. Reaction R09192: Oxytetracycline + Coenzyme F420 <=> 5a,11a-Dehydrooxytetracycline + Reduced coenzyme F420 [EC 1.3.98.4]. Catalysed by 5a,11a-dehydrotetracycline reductase (oxyR, ctcR, K21301).

Photorespiration (module M00532):
Step 1: D-Ribulose 1,5-bisphosphate <=> 2-Phosphoglycolate + 3-Phospho-D-glycerate. Reaction R03140: D-Ribulose 1,5-bisphosphate + Oxygen <=> 3-Phospho-D-glycerate + 2-Phosphoglycolate [EC 4.1.1.39]. Catalysed by ribulose-bisphosphate carboxylase large chain (rbcL, cbbL, K01601); ribulose-bisphosphate carboxylase small chain (rbcS, cbbS, K01602).
Step 2: 2-Phosphoglycolate <=> Glycolate. Reaction R01334: 2-Phosphoglycolate + H2O <=> Glycolate + Orthophosphate [EC 3.1.3.18]. Catalysed by phosphoglycolate phosphatase (gph, K01091); phosphoglycolate phosphatase (PGP, PGLP, K19269); phosphoglycolate phosphatase (pgp, K22223); phosphoglycolate phosphatase (K28203).
Step 3: Reaction R00475: Glycolate + Oxygen <=> Glyoxylate + Hydrogen peroxide [EC 1.1.3.15]. Catalysed by glycolate dehydrogenase FAD-linked subunit (glcD, K00104); glycolate dehydrogenase FAD-binding subunit (glcE, K11472); glycolate dehydrogenase iron-sulfur subunit (glcF, K11473); (S)-2-hydroxy-acid oxidase (HAO, K11517).
Step 4: Hydrogen peroxide => Oxygen. Reaction R00009: 2 Hydrogen peroxide <=> Oxygen + 2 H2O [EC 1.11.1.21, 1.11.1.6]. Catalysed by catalase (katE, CAT, K03781).
Step 5: From the product of step 3: Glyoxylate + L-Glutamate <=> 2-Oxoglutarate + Glycine. Reaction R00372: Glycine + 2-Oxoglutarate <=> Glyoxylate + L-Glutamate [EC 2.6.1.4, 2.6.1.44, 2.6.1.-]. Catalysed by alanine-glyoxylate transaminase / (R)-3-amino-2-methylpropionate-pyruvate transaminase (AGXT2, K00827); alanine-glyoxylate transaminase / serine-glyoxylate transaminase / serine-pyruvate transaminase (AGXT, K00830); 2-aminoadipate transaminase (LYSN, K05825); glutamate--glyoxylate aminotransferase (GGAT, K14272); glyoxylate aminotransferase (K28204).
- Alternative to step 5: Glyoxylate <=> Glycine. Reaction R00369: L-Alanine + Glyoxylate <=> Pyruvate + Glycine [EC 2.6.1.44, 2.6.1.-]. Catalysed by alanine-glyoxylate transaminase / (R)-3-amino-2-methylpropionate-pyruvate transaminase (AGXT2, K00827); alanine-glyoxylate transaminase / serine-glyoxylate transaminase / serine-pyruvate transaminase (AGXT, K00830); 2-aminoadipate transaminase (LYSN, K05825); glutamate--glyoxylate aminotransferase (GGAT, K14272); glyoxylate aminotransferase (K28204).
Step 6: Glycine <=> L-Serine. Reaction R00945 (glyA), as in step 1 of module M00346.
Step 7: L-Serine + Glyoxylate <=> Hydroxypyruvate + Glycine. Reaction R00588 (AGXT), as in step 2 of module M00346.
Step 8: Hydroxypyruvate <=> D-Glycerate. Reaction R01388 (gyaR, hprA, GRHPR, ghrB, ghrA, HPR1, HPR2_3, hydroxypyruvate reductase), as in step 3 of module M00346. Alternatively: Reaction R01392: D-Glycerate + NADP+ <=> Hydroxypyruvate + NADPH + H+ [EC 1.1.1.79, 1.1.1.81]. Catalysed by glyoxylate/hydroxypyruvate reductase (GRHPR, K00049); glyoxylate/hydroxypyruvate/2-ketogluconate reductase (ghrB, K00090); glyoxylate/hydroxypyruvate reductase (ghrA, K12972); glyoxylate/hydroxypyruvate reductase (HPR2_3, K15919); glyoxylate/succinic semialdehyde reductase (GLYR, K18121); hydroxypyruvate reductase (K22982).
Step 9: D-Glycerate <=> 3-Phospho-D-glycerate. Reaction R01514: ATP + D-Glycerate <=> ADP + 3-Phospho-D-glycerate [EC 2.7.1.31]. Catalysed by D-glycerate 3-kinase (GLYK, K15918).
Step 10: From the product of step 7: Glycine <=> Ammonia. Reaction R01221: Glycine + Tetrahydrofolate + NAD+ <=> 5,10-Methylenetetrahydrofolate + Ammonia + CO2 + NADH + H+ [EC 1.4.1.27]. Catalysed by glycine cleavage system P protein (glycine dehydrogenase) (GLDC, gcvP, K00281); glycine cleavage system P protein (glycine dehydrogenase) subunit 1 (gcvPA, K00282); glycine cleavage system P protein (glycine dehydrogenase) subunit 2 (gcvPB, K00283); dihydrolipoyl dehydrogenase (DLD, lpd, K00382); glycine cleavage system T protein (aminomethyltransferase) (gcvT, AMT, K00605); glycine cleavage system H protein (gcvH, GCSH, K02437).

Pimeloyl-ACP biosynthesis, BioC-BioH pathway, malonyl-ACP => pimeloyl-ACP (module M00572):
Step 1: Malonyl-[acyl-carrier protein] <=> Malonyl-[acp] methyl ester. Reaction R09543: S-Adenosyl-L-methionine + Malonyl-[acyl-carrier protein] <=> S-Adenosyl-L-homocysteine + Malonyl-[acp] methyl ester [EC 2.1.1.197]. Catalysed by malonyl-CoA O-methyltransferase (bioC, K02169).
Step 2: Malonyl-[acp] methyl ester <=> 3-Ketoglutaryl-[acp] methyl ester. Reaction R10115: Malonyl-[acp] methyl ester + Malonyl-[acyl-carrier protein] <=> 3-Ketoglutaryl-[acp] methyl ester + CO2 + Acyl-carrier protein [EC 2.3.1.179, 2.3.1.41]. Catalysed by 3-oxoacyl-[acyl-carrier-protein] synthase I (fabB, K00647); 3-oxoacyl-[acyl-carrier-protein] synthase II (fabF, OXSM, K09458).
Step 3: 3-Ketoglutaryl-[acp] methyl ester <=> 3-Hydroxyglutaryl-[acp] methyl ester. Reaction R10116: 3-Ketoglutaryl-[acp] methyl ester + NADPH + H+ <=> 3-Hydroxyglutaryl-[acp] methyl ester + NADP+ [EC 1.1.1.100]. Catalysed by 3-oxoacyl-[acyl-carrier protein] reductase (fabG, OAR1, K00059).
Step 4: 3-Hydroxyglutaryl-[acp] methyl ester <=> Enoylglutaryl-[acp] methyl ester. Reaction R10117: 3-Hydroxyglutaryl-[acp] methyl ester <=> Enoylglutaryl-[acp] methyl ester + H2O [EC 4.2.1.59]. Catalysed by 3-hydroxyacyl-[acyl-carrier-protein] dehydratase (fabZ, K02372).
Step 5: Enoylglutaryl-[acp] methyl ester <=> Glutaryl-[acp] methyl ester. Reaction R10118: Enoylglutaryl-[acp] methyl ester + NADPH + H+ <=> Glutaryl-[acp] methyl ester + NADP+ [EC 1.3.1.10]. Catalysed by enoyl-[acyl-carrier protein] reductase I (fabI, K00208).
Step 6: Glutaryl-[acp] methyl ester <=> 3-Ketopimeloyl-[acp] methyl ester. Reaction R10119: Glutaryl-[acp] methyl ester + Malonyl-[acyl-carrier protein] <=> 3-Ketopimeloyl-[acp] methyl ester + CO2 + Acyl-carrier protein [EC 2.3.1.179, 2.3.1.41]. Catalysed by 3-oxoacyl-[acyl-carrier-protein] synthase I (fabB, K00647); 3-oxoacyl-[acyl-carrier-protein] synthase II (fabF, OXSM, K09458).
Step 7: 3-Ketopimeloyl-[acp] methyl ester <=> 3-Hydroxypimeloyl-[acp] methyl ester. Reaction R10120: 3-Ketopimeloyl-[acp] methyl ester + NADPH + H+ <=> 3-Hydroxypimeloyl-[acp] methyl ester + NADP+ [EC 1.1.1.100]. Catalysed by 3-oxoacyl-[acyl-carrier protein] reductase (fabG, OAR1, K00059).
Step 8: 3-Hydroxypimeloyl-[acp] methyl ester <=> Enoylpimeloyl-[acp] methyl ester. Reaction R10121: 3-Hydroxypimeloyl-[acp] methyl ester <=> Enoylpimeloyl-[acp] methyl ester + H2O [EC 4.2.1.59]. Catalysed by 3-hydroxyacyl-[acyl-carrier-protein] dehydratase (fabZ, K02372).
Step 9: Enoylpimeloyl-[acp] methyl ester <=> Pimeloyl-[acyl-carrier protein] methyl ester. Reaction R10122: Enoylpimeloyl-[acp] methyl ester + NADPH + H+ <=> Pimeloyl-[acyl-carrier protein] methyl ester + NADP+ [EC 1.3.1.10]. Catalysed by enoyl-[acyl-carrier protein] reductase I (fabI, K00208).
Step 10: Pimeloyl-[acyl-carrier protein] methyl ester <=> Pimeloyl-[acyl-carrier protein]. Reaction R09725: Pimeloyl-[acyl-carrier protein] methyl ester + H2O <=> Pimeloyl-[acyl-carrier protein] + Methanol [EC 3.1.1.85]. Catalysed by pimeloyl-[acyl-carrier protein] methyl ester esterase (bioH, K02170); pimeloyl-[acyl-carrier protein] methyl ester esterase (bioG, K09789); pimeloyl-[acyl-carrier protein] methyl ester esterase (bioK, K19560); pimeloyl-[acyl-carrier protein] methyl ester esterase (bioJ, K19561).

Acarbose biosynthesis, sedoheptulopyranose-7P => acarbose (module M00814):
Step 1: alpha-D-Sedoheptulopyranose 7-phosphate <=> 2-epi-5-epi-Valiolone. Reaction R10937: alpha-D-Sedoheptulopyranose 7-phosphate <=> 2-epi-5-epi-Valiolone + Orthophosphate [EC 4.2.3.152]. Catalysed by 2-epi-5-epi-valiolone synthase (acbC, salQ, K19969).
Step 2: 2-epi-5-epi-Valiolone <=> 2-epi-5-epi-Valiolone 7-phosphate. Reaction R11185: ATP + 2-epi-5-epi-Valiolone <=> ADP + 2-epi-5-epi-Valiolone 7-phosphate [EC 2.7.1.188]. Catalysed by 2-epi-5-epi-valiolone 7-kinase (acbM, K19979).
Step 3: Reaction R11081: 2-epi-5-epi-Valiolone 7-phosphate <=> 5-epi-Valiolone 7-phosphate [EC 5.1.3.35]. Catalysed by 2-epi-5-epi-valiolone 7-phosphate 2-epimerase (acbO, K19974).
Step 4: 5-epi-Valiolone 7-phosphate <=> 5-epi-Valiolol 7-phosphate. Reaction R11243: 5-epi-Valiolone 7-phosphate + NADH + H+ <=> 5-epi-Valiolol 7-phosphate + NAD+ [EC 1.1.1.-]. Catalysed by 2-epi-valiolone-7-phosphate 1-reductase (acbL, K20424).
Step 5: Reaction R11244: 5-epi-Valiolol 7-phosphate <=> 1-epi-Valienol 7-phosphate. Catalysed by cyclitol oxidoreductase (acbN, K20425).
Step 6: Reaction R11245: 1-epi-Valienol 7-phosphate <=> 1,7-Diphospho-1-epi-valienol. Catalysed by 1-epi-valienol-7-phosphate kinase (acbU, K20426).
Step 7: 1,7-Diphospho-1-epi-valienol <=> NDP-1-epi-valienol 7-phosphate. Reaction R11246: 1,7-Diphospho-1-epi-valienol + Nucleoside triphosphate <=> NDP-1-epi-valienol 7-phosphate + Diphosphate [EC 2.7.7.91]. Catalysed by valienol-1-phosphate guanylyltransferase (acbR, vldB, K20427).
Step 8: dTDP-4-amino-4,6-dideoxy-D-glucose + NDP-1-epi-valienol 7-phosphate <=> dTDP-acarviose-7-phosphate. Reaction R11247: NDP-1-epi-valienol 7-phosphate + dTDP-4-amino-4,6-dideoxy-D-glucose <=> dTDP-acarviose-7-phosphate [EC 2.4.-.-]. Catalysed by glycosyltransferase AcbS (acbS, K20430).
Step 9: Reaction R11248: dTDP-acarviose-7-phosphate <=> Acarbose 7IV-phosphate.
Step 10: Reaction R11305: Acarbose 7IV-phosphate <=> Acarbose.

Undecylprodigiosin biosynthesis, L-proline => undecylprodigiosin (module M00838):
Step 1: L-Proline <=> L-Prolyl-[pcp]. Reaction R06746: L-Proline + Peptidyl-carrier protein + ATP <=> L-Prolyl-[pcp] + AMP + Diphosphate [EC 6.2.1.53]. Catalysed by L-proline---[L-prolyl-carrier protein] ligase (pigI, redM, K21780); peptidyl carrier protein (pigG, redO, K21781).
Step 2: L-Prolyl-[pcp] <=> Pyrrole-2-carbonyl-[pcp]. Reaction R06747: L-Prolyl-[pcp] + 2 Electron-transferring flavoprotein <=> Pyrrole-2-carbonyl-[pcp] + 2 Reduced electron-transferring flavoprotein [EC 1.3.8.14]. Catalysed by L-prolyl-PCP dehydrogenase (pigA, redW, K21782).
Step 3: Pyrrole-2-carbonyl-[pcp] <=> Pyrrolyl-2-carboxyl-S-[acyl-carrier protein]. Reaction R11665: Pyrrole-2-carbonyl-[pcp] + Acyl-carrier protein <=> Pyrrolyl-2-carboxyl-S-[acyl-carrier protein] + Peptidyl-carrier protein [EC 2.3.1.-]. Catalysed by beta-ketoacyl ACP synthase (pigJ, redX, K21783).
Step 4: Pyrrolyl-2-carboxyl-S-[acyl-carrier protein] <=> 4-Hydroxy-2,2'-bipyrrole-5-methanol. Reaction R11667: Pyrrolyl-2-carboxyl-S-[acyl-carrier protein] + Malonyl-CoA + L-Serine <=> 4-Hydroxy-2,2'-bipyrrole-5-methanol + CoA + Acyl-carrier protein + 2 CO2 + H2O. Catalysed by 4-hydroxy-2,2'-bipyrrole-5-methanol synthase (pigH, redN, K21784).
Step 5: 4-Hydroxy-2,2'-bipyrrole-5-methanol <=> 4-Hydroxy-2,2'-bipyrrole-5-carbaldehyde. Reaction R11668: 4-Hydroxy-2,2'-bipyrrole-5-methanol + NADP+ <=> 4-Hydroxy-2,2'-bipyrrole-5-carbaldehyde + NADPH + H+. Catalysed by 4-hydroxy-2,2'-bipyrrole-5-methanol dehydrogenase (pigM, redV, K21785). Alternatively: Reaction R11669: 4-Hydroxy-2,2'-bipyrrole-5-methanol + NAD+ <=> 4-Hydroxy-2,2'-bipyrrole-5-carbaldehyde + NADH + H+. Catalysed by 4-hydroxy-2,2'-bipyrrole-5-methanol dehydrogenase (pigM, redV, K21785).
Step 6: 4-Hydroxy-2,2'-bipyrrole-5-carbaldehyde <=> 4-Methoxy-2,2'-bipyrrole-5-carbaldehyde. Reaction R11670: 4-Hydroxy-2,2'-bipyrrole-5-carbaldehyde + S-Adenosyl-L-methionine <=> 4-Methoxy-2,2'-bipyrrole-5-carbaldehyde + S-Adenosyl-L-homocysteine [EC 2.1.1.-]. Catalysed by 4-hydroxy-2,2'-bipyrrole-5-carbaldehyde O-methyltransferase (pigF, K21786); 4-hydroxy-2,2'-bipyrrole-5-carbaldehyde O-methyltransferase (redI, K27675).
Step 7: New starting compound: Dodecanoyl-[acyl-carrier protein] <=> Dodecanoic acid. Reaction R04014: Dodecanoyl-[acyl-carrier protein] + H2O <=> Acyl-carrier protein + Dodecanoic acid [EC 3.1.2.14, 3.1.2.21]. Catalysed by medium-chain acyl-[acyl-carrier-protein] hydrolase (MCH, K01071); fatty acyl-ACP thioesterase B (FATB, K10781); thioesterase (redJ, K21791).
Step 8: Dodecanoic acid <=> 4-Keto-2-undecylpyrroline. Reaction R11664: Dodecanoic acid + Malonyl-CoA + Glycine <=> 4-Keto-2-undecylpyrroline + 2 H2O + 2 CO2 + CoA. Catalysed by polyketide synthase (redL, K21792).
Step 9: 4-Keto-2-undecylpyrroline <=> 2-Undecylpyrrole. Reaction R11663: 4-Keto-2-undecylpyrroline + NADPH + H+ <=> 2-Undecylpyrrole + NADP+ + H2O. Catalysed by oxidoreductase (redK, K21793). Alternatively: Reaction R11666: 4-Keto-2-undecylpyrroline + NADH + H+ <=> 2-Undecylpyrrole + NAD+ + H2O. Catalysed by oxidoreductase (redK, K21793).
Step 10: 4-Methoxy-2,2'-bipyrrole-5-carbaldehyde + 2-Undecylpyrrole <=> Undecylprodigiosin. Reaction R11673: 4-Methoxy-2,2'-bipyrrole-5-carbaldehyde + 2-Undecylpyrrole + ATP <=> Undecylprodigiosin + ADP + Orthophosphate. Catalysed by prodigiosin/undecylprodigiosin synthetase (pigC, redH, K21787).

Puromycin biosynthesis, ATP => puromycin (module M00889):
Step 1: ATP <=> 3'-Keto-3'-deoxy-ATP. Reaction R05668: ATP + NAD+ <=> 3'-Keto-3'-deoxy-ATP + NADH + H+ [EC 1.-.-.-]. Catalysed by puromycin biosynthesis protein Pur10 (pur10, K12628).
Step 2: 3'-Keto-3'-deoxy-ATP <=> 3'-Keto-3'-deoxy-AMP. Reaction R05669: 3'-Keto-3'-deoxy-ATP <=> 3'-Keto-3'-deoxy-AMP + Diphosphate [EC 3.-.-.-]. Catalysed by puromycin biosynthesis protein Pur7 (pur7, K12629).
Step 3: Reaction R05670: 3'-Keto-3'-deoxy-AMP <=> 3'-Amino-3'-deoxy-AMP [EC 2.-.-.-]. Catalysed by puromycin biosynthesis protein Pur4 (pur4, K12630).
Step 4: Reaction R05671: 3'-Amino-3'-deoxy-AMP + L-Tyrosine <=> N6,N6,O-Tridemethylpuromycin-5'-phosphate. Catalysed by puromycin biosynthesis protein Pur6 (pur6, K12631).
Step 5: N6,N6,O-Tridemethylpuromycin-5'-phosphate <=> N-Acetyl-N6,N6,O-tridemethylpuromycin-5'-phosphate. Reaction R05672: N6,N6,O-Tridemethylpuromycin-5'-phosphate + Acetyl-CoA <=> N-Acetyl-N6,N6,O-tridemethylpuromycin-5'-phosphate + CoA [EC 2.3.-.-]. Catalysed by puromycin N-acetyltransferase (pac, K12632).
Step 6: N-Acetyl-N6,N6,O-tridemethylpuromycin-5'-phosphate <=> N-Acetyl-N6,O-didemethylpuromycin-5'-phosphate. Reaction R05673: N-Acetyl-N6,N6,O-tridemethylpuromycin-5'-phosphate + S-Adenosyl-L-methionine <=> N-Acetyl-N6,O-didemethylpuromycin-5'-phosphate + S-Adenosyl-L-homocysteine [EC 2.-.-.-]. Catalysed by N-methyl-transferase (pur5, K12633).
Step 7: N-Acetyl-N6,O-didemethylpuromycin-5'-phosphate <=> N-Acetyl-O-demethylpuromycin-5'-phosphate. Reaction R05674: N-Acetyl-N6,O-didemethylpuromycin-5'-phosphate + S-Adenosyl-L-methionine <=> N-Acetyl-O-demethylpuromycin-5'-phosphate + S-Adenosyl-L-homocysteine [EC 2.-.-.-]. Catalysed by N-methyl-transferase (pur5, K12633).
Step 8: Reaction R05675: N-Acetyl-O-demethylpuromycin-5'-phosphate <=> N-Acetyl-O-demethylpuromycin. Catalysed by puromycin biosynthesis protein Pur3 (pur3, K12634).
Step 9: N-Acetyl-O-demethylpuromycin <=> N-Acetylpuromycin. Reaction R05676: N-Acetyl-O-demethylpuromycin + S-Adenosyl-L-methionine <=> N-Acetylpuromycin + S-Adenosyl-L-homocysteine [EC 2.1.1.38]. Catalysed by O-demethylpuromycin O-methyltransferase (dmpM, K12635).
Step 10: N-Acetylpuromycin <=> Puromycin. Reaction R05677: N-Acetylpuromycin + H2O <=> Puromycin + Acetate. Catalysed by N-acetylpuromycin N-acetylhydrolase (napH, K12636).

Prodigiosin biosynthesis, L-proline => prodigiosin (module M00837):
Step 1: L-Proline <=> L-Prolyl-[pcp]. Reaction R06746 (pigI, pigG), as in step 1 of module M00838.
Step 2: L-Prolyl-[pcp] <=> Pyrrole-2-carbonyl-[pcp]. Reaction R06747 (pigA), as in step 2 of module M00838.
Step 3: Pyrrole-2-carbonyl-[pcp] <=> Pyrrolyl-2-carboxyl-S-[acyl-carrier protein]. Reaction R11665 (pigJ), as in step 3 of module M00838.
Step 4: Pyrrolyl-2-carboxyl-S-[acyl-carrier protein] <=> 4-Hydroxy-2,2'-bipyrrole-5-methanol. Reaction R11667 (pigH), as in step 4 of module M00838.
Step 5: 4-Hydroxy-2,2'-bipyrrole-5-methanol <=> 4-Hydroxy-2,2'-bipyrrole-5-carbaldehyde. Reaction R11668 (pigM), as in step 5 of module M00838. Alternatively: Reaction R11669 (pigM), as in step 5 of module M00838.
Step 6: 4-Hydroxy-2,2'-bipyrrole-5-carbaldehyde <=> 4-Methoxy-2,2'-bipyrrole-5-carbaldehyde. Reaction R11670 (pigF, redI), as in step 6 of module M00838.
Step 7: New starting compound: trans-2-Octenal <=> (S)-3-Acetyloctanal. Reaction R11141: Pyruvate + trans-2-Octenal <=> (S)-3-Acetyloctanal + CO2 [EC 2.2.1.12]. Catalysed by 3-acetyloctanal synthase (pigD, K21428).
Step 8: (S)-3-Acetyloctanal <=> 2-Methyl-3-n-amyl-dihydropyrrole. Reaction R11672: (S)-3-Acetyloctanal + Amino acid <=> 2-Methyl-3-n-amyl-dihydropyrrole + 2-Oxo acid [EC 2.6.1.-]. Catalysed by 3-acetyloctanal aminotransferase (pigE, K21778).
Step 9: 2-Methyl-3-n-amyl-dihydropyrrole <=> 2-Methyl-3-n-amyl-pyrrole. Reaction R11661: 2-Methyl-3-n-amyl-dihydropyrrole + FAD <=> 2-Methyl-3-n-amyl-pyrrole + FADH2. Catalysed by 2-methyl-3-n-amyl-dihydropyrrolel dehydrogenase (pigB, K21779).
Step 10: 4-Methoxy-2,2'-bipyrrole-5-carbaldehyde + 2-Methyl-3-n-amyl-pyrrole <=> Prodigiosin. Reaction R11662: 4-Methoxy-2,2'-bipyrrole-5-carbaldehyde + 2-Methyl-3-n-amyl-pyrrole + ATP <=> Prodigiosin + ADP + Orthophosphate. Catalysed by prodigiosin/undecylprodigiosin synthetase (pigC, redH, K21787).

Tetrahydrofolate biosynthesis, mediated by PTPS, GTP => THF (module M00841):
Step 1: GTP <=> Formamidopyrimidine nucleoside triphosphate. Reaction R00428 (GCH1, folE2, GTP cyclohydrolase I), as in step 1 of module M00126.
Step 2: Formamidopyrimidine nucleoside triphosphate <=> 2,5-Diaminopyrimidine nucleoside triphosphate. Reaction R05046 (GCH1, folE2, GTP cyclohydrolase I), as in step 2 of module M00126.
Step 3: 2,5-Diaminopyrimidine nucleoside triphosphate <=> 2,5-Diamino-6-(5'-triphosphoryl-3',4'-trihydroxy-2'-oxopentyl)-amino-4-oxopyrimidine. Reaction R05048 (GCH1, folE2, GTP cyclohydrolase I), as in step 3 of module M00126.
Step 4: 2,5-Diamino-6-(5'-triphosphoryl-3',4'-trihydroxy-2'-oxopentyl)-amino-4-oxopyrimidine <=> 7,8-Dihydroneopterin 3'-triphosphate. Reaction R04639 (GCH1, folE2, GTP cyclohydrolase I), as in step 4 of module M00126.
Step 5: 7,8-Dihydroneopterin 3'-triphosphate <=> 6-(Hydroxymethyl)-7,8-dihydropterin. Reaction R11719: 7,8-Dihydroneopterin 3'-triphosphate <=> 6-(Hydroxymethyl)-7,8-dihydropterin + Glycolaldehyde triphosphate [EC 4.1.2.60]. Catalysed by dihydroneopterin triphosphate aldolase (PTPS-III) / 6-pyruvoyltetrahydropterin synthase (PTPS, K22101).
Step 6: 6-(Hydroxymethyl)-7,8-dihydropterin <=> 6-Hydroxymethyl-7,8-dihydropterin diphosphate. Reaction R03503 (folK, mptE, FOL1, sulD, folKP), as in step 8 of module M00126.
Step 7: 6-Hydroxymethyl-7,8-dihydropterin diphosphate <=> Dihydropteroate. Reaction R03067 (folP, FOL1, folKP, sul2, sul3, sul1, folCP), as in step 10 of module M00126.
- Alternative to steps 6-7: 6-(Hydroxymethyl)-7,8-dihydropterin <=> Dihydropteroate. Reaction R03066 (folP, FOL1, folKP, sul2, sul3, sul1, folCP), as in step 9 of module M00126.
Step 8: Dihydropteroate <=> Dihydrofolate. Reaction R02237 (FPGS, folC, DHFS, folC2, folCP), as in step 11 of module M00126.
Step 9: Dihydrofolate <=> Tetrahydrofolate. Reaction R00936 (DHFR, folM, DHFR-TS, dfrA1, dfrA12, dfrD, dfrA10, dfrA19, dfrB), as in step 12 of module M00126. Alternatively: Reaction R00939 (DHFR, folM, DHFR-TS, dfrA1, dfrA12, dfrD, dfrA10, dfrA19, dfrB), as in step 12 of module M00126.

Podophyllotoxin biosynthesis, coniferyl alcohol => podophyllotoxin (module M00902):
Step 1: Reaction R12126: Coniferyl alcohol <=> (+)-Pinoresinol.
Step 2: (+)-Pinoresinol <=> Lariciresinol. Reaction R10225: Lariciresinol + NADP+ <=> (+)-Pinoresinol + NADPH + H+ [EC 1.23.1.1]. Catalysed by pinoresinol/lariciresinol reductase (PLR, K21568).
Step 3: Lariciresinol <=> Secoisolariciresinol. Reaction R10226: Secoisolariciresinol + NADP+ <=> Lariciresinol + NADPH + H+ [EC 1.23.1.2]. Catalysed by pinoresinol/lariciresinol reductase (PLR, K21568).
Step 4: Secoisolariciresinol <=> Matairesinol. Reaction R10129: Secoisolariciresinol + 2 NAD+ <=> Matairesinol + 2 NADH + 2 H+ [EC 1.1.1.331]. Catalysed by secoisolariciresinol dehydrogenase (SDH, K19650).
Step 5: Matairesinol <=> Pluviatolide. Reaction R11222: Matairesinol + [Reduced NADPH---hemoprotein reductase] + Oxygen <=> Pluviatolide + [Oxidized NADPH---hemoprotein reductase] + 2 H2O [EC 1.14.19.72]. Catalysed by (-)-pluviatolide synthase (CYP719A23_24, K21207).
Step 6: Pluviatolide <=> Bursehernin. Reaction R11230: S-Adenosyl-L-methionine + Pluviatolide <=> S-Adenosyl-L-homocysteine + Bursehernin [EC 2.1.1.323]. Catalysed by (-)-pluviatolide 4-O-methyltransferase (OMT3, K21203).
Step 7: Bursehernin <=> (-)-5'-Demethylyatein. Reaction R11211: Bursehernin + [Reduced NADPH---hemoprotein reductase] + Oxygen <=> (-)-5'-Demethylyatein + [Oxidized NADPH---hemoprotein reductase] + H2O [EC 1.14.14.131, 1.14.13.213]. Catalysed by bursehernin 5'-monooxygenase (CYP71CU1, K21205).
Step 8: (-)-5'-Demethylyatein <=> Casimiroedine. Reaction R11545: S-Adenosyl-L-methionine + (-)-5'-Demethylyatein <=> S-Adenosyl-L-homocysteine + Dihydroanhydropodorhizol [EC 2.1.1.330]. Catalysed by 5'-demethylyatein 5'-O-methyltransferase (OMT1, K21204).
Step 9: Casimiroedine <=> Deoxypodophyllotoxin. Reaction R11210: Dihydroanhydropodorhizol + 2-Oxoglutarate + Oxygen <=> Deoxypodophyllotoxin + Succinate + CO2 + H2O [EC 1.14.20.8]. Catalysed by (-)-deoxypodophyllotoxin synthase (K21202).
Step 10: Reaction R12127: Deoxypodophyllotoxin <=> Podophyllotoxin.

Pentose bisphosphate pathway (nucleoside degradation), archaea, nucleoside/NMP => 3-PGA/glycerone phosphate (module M00968):
Step 1: Uridine <=> alpha-D-Ribose 1-phosphate. Reaction R01876: Uridine + Orthophosphate <=> Uracil + alpha-D-Ribose 1-phosphate [EC 2.4.2.2, 2.4.2.3]. Catalysed by pyrimidine-nucleoside phosphorylase (pdp, K00756); uridine phosphorylase (udp, UPP, K00757); purine/pyrimidine-nucleoside phosphorylase (ppnP, K09913).
Step 2: New starting compound: Guanosine <=> alpha-D-Ribose 1-phosphate. Reaction R02147: Guanosine + Orthophosphate <=> Guanine + alpha-D-Ribose 1-phosphate [EC 2.4.2.1, 2.4.2.15]. Catalysed by purine-nucleoside phosphorylase (punA, PNP, K03783); purine-nucleoside phosphorylase (deoD, K03784); purine-nucleoside/S-methyl-5'-thioadenosine phosphorylase / adenosine deaminase (LACC1, yfiH, K05810); purine/pyrimidine-nucleoside phosphorylase (ppnP, K09913); guanosine phosphorylase (K26211); guanosine phosphorylase (K26212).
Step 3: alpha-D-Ribose 1-phosphate <=> D-Ribose 1,5-bisphosphate. Reaction R11535: ADP + alpha-D-Ribose 1-phosphate <=> AMP + D-Ribose 1,5-bisphosphate [EC 2.7.1.212]. Catalysed by alpha-D-ribose-1-phosphate 5-kinase (ADP) (K21056). Alternatively: Reaction R13089: alpha-D-Ribose 1-phosphate + ATP <=> D-Ribose 1,5-bisphosphate + ADP [EC 2.7.1.239]. Catalysed by alpha-D-ribose-1-phosphate 5-kinase (ATP) (K26208).
Step 4: New starting compound: AMP <=> D-Ribose 1,5-bisphosphate. Reaction R10836: AMP + Orthophosphate <=> Adenine + D-Ribose 1,5-bisphosphate [EC 2.4.2.57]. Catalysed by AMP phosphorylase (deoA, K18931).
Step 5: New starting compound: CMP <=> D-Ribose 1,5-bisphosphate. Reaction R10837: CMP + Orthophosphate <=> Cytosine + D-Ribose 1,5-bisphosphate [EC 2.4.2.57]. Catalysed by AMP phosphorylase (deoA, K18931).
Step 6: New starting compound: UMP <=> D-Ribose 1,5-bisphosphate. Reaction R10838: UMP + Orthophosphate <=> Uracil + D-Ribose 1,5-bisphosphate [EC 2.4.2.57]. Catalysed by AMP phosphorylase (deoA, K18931).
Step 7: Reaction R10555: D-Ribose 1,5-bisphosphate <=> D-Ribulose 1,5-bisphosphate [EC 5.3.1.29]. Catalysed by ribose 1,5-bisphosphate isomerase (K18237).
Step 8: D-Ribulose 1,5-bisphosphate <=> 3-Phospho-D-glycerate. Reaction R03140 (rbcL, rbcS), as in step 1 of module M00532.
Step 9: From the product of step 7: D-Ribulose 1,5-bisphosphate <=> D-Ribulose 1-phosphate. Reaction R13090: D-Ribulose 1,5-bisphosphate + H2O <=> D-Ribulose 1-phosphate + Orthophosphate [EC 3.1.3.109]. Catalysed by ribulose-1,5-bisphosphate 5-phosphatase (K26210).
